Organism: Homo sapiens
Source: HGNC, functional category of intercellular communication
Parent category: receptor

Members (9):
PLXNA1, PLXNA2, PLXNA3, PLXNA4, PLXNB1, PLXNB2, PLXNB3, PLXNC1, PLXND1

Category: plexin